Pathway figure: RHIM-dependent signaling
Paper: Receptor-Interacting Protein Homotypic Interaction Motif-Dependent Control of NF-κB Activation via the DNA-Dependent Activator of IFN Regulatory Factors. William J. Kaiser, et al. J Immunol. ;181(9):6427-6434. PMC3104927, FIGURE 6
Automatic matches of the figure's words to Homo sapiens gene names (unchecked): TLR4, TLR3, TBK1, IRF3, RELA

Caption: Schematic diagram of RHIM-dependent signaling. Common steps in RHIM-dependent interactions are shown for TLR3/TLR4 signaling via TRIF (left), as summarized in (), as well as for DAI (right), described in this report. When triggered, DAI and TRIF recruit RIP1 in a pathway that activates NF-κB by release of RelA from the IKK complex. TRIF and DAI also induce TBK1-mediated activation of IRF3. Together, RelA (NF-κB) and IRF3 promote Type I IFN gene expression. RIP3 regulates RIP1-dependent NF-κB activation in opposite ways, depressing RHIM-dependent TRIF-mediated events, but stimulating RHIM-dependent DAI-mediated events. Red circles indicate the RHIM of DAI, TRIF, RIP1, and RIP3. White circles on DAI indicate RLR-B and -C.
